Participants:
- 3-O-[N-acetyl-beta-D-glucosaminyl-(1->2)-alpha-D-mannosyl]-L-threonyl-[protein]: GENERIC:14439; reactive part O(3)-[N-acetyl-beta-D-glucosaminyl-(1->2)-alpha-D-mannosyl]-L-threonine residue (CHEBI:140083)
- UDP-N-acetyl-alpha-D-glucosamine [UDP-N-acetyl-α-D-glucosamine(2−)]: CHEBI:57705; formula C17H25N3O17P2, charge -2; SMILES CC(=O)N[C@H]1[C@@H](OP(=O)([O-])OP(=O)([O-])OC[C@H]2O[C@@H](n3ccc(=O)[nH]c3=O)[C@H](O)[C@@H]2O)O[C@H](CO)[C@@H](O)[C@@H]1O
- O(3)-{N-acetyl-beta-D-glucosaminyl-(1->2)-[N-acetyl-beta-D-glucosaminyl-(1->6)]-alpha-D-mannosyl}-L-threonyl-[protein]: GENERIC:14441; reactive part O(3)-{N-acetyl-beta-D-glucosaminyl-(1->2)-[N-acetyl-beta-D-glucosaminyl-(1->6)]-alpha-D-mannosyl}-L-threonine residue (CHEBI:140087)
- UDP [UDP(3−)]: CHEBI:58223; formula C9H11N2O12P2, charge -3; SMILES O=c1ccn([C@@H]2O[C@H](COP(=O)([O-])OP(=O)([O-])[O-])[C@@H](O)[C@H]2O)c(=O)[nH]1
- H(+) [hydron]: CHEBI:15378; formula H, charge 1; SMILES [H+]
Reaction SMILES (left to right): *N[C@H](C(*)=O)[C@@H](C)O[C@H]1O[C@H](CO)[C@@H](O)[C@H](O)[C@@H]1O[C@@H]1O[C@H](CO)[C@@H](O)[C@H](O)[C@H]1NC(C)=O.CC(=O)N[C@H]1[C@@H](OP(=O)([O-])OP(=O)([O-])OC[C@H]2O[C@@H](N3C=CC(=O)NC3=O)[C@H](O)[C@@H]2O)O[C@H](CO)[C@@H](O)[C@@H]1O>>*N[C@H](C(*)=O)[C@@H](C)O[C@H]1O[C@H](CO[C@]2([H])O[C@H](CO)[C@@H](O)[C@H](O)[C@H]2NC(C)=O)[C@@H](O)[C@H](O)[C@@H]1O[C@@H]1O[C@H](CO)[C@@H](O)[C@H](O)[C@H]1NC(C)=O.O=C1C=CN([C@@H]2O[C@H](COP(=O)([O-])OP(=O)([O-])[O-])[C@@H](O)[C@H]2O)C(=O)N1.[H+]
Status: approved, chemically balanced.

Enzymes curated in Swiss-Prot (2 proteins, 2 organisms):
- Homo sapiens (Human): MGAT5B, Alpha-1,6-mannosylglycoprotein 6-beta-N-acetylglucosaminyltransferase B (Q3V5L5; experimental; PMID:12941944, PMID:14617637, PMID:14623122, PMID:19846580)
- Mus musculus (Mouse): Mgat5b, Alpha-1,6-mannosylglycoprotein 6-beta-N-acetylglucosaminyltransferase B (Q765H6; by similarity)

Literature: PMID:6216250, PMID:1531335, PMID:8428922, PMID:14623122, PMID:2834054, PMID:11872751, PMID:8393437, PMID:12941944

These participants make up RHEA:56256: 3-O-[N-acetyl-beta-D-glucosaminyl-(1->2)-alpha-D-mannosyl]-L-threonyl-[protein] + UDP-N-acetyl-alpha-D-glucosamine = O(3)-{N-acetyl-beta-D-glucosaminyl-(1->2)-[N-acetyl-beta-D-glucosaminyl-(1->6)]-alpha-D-mannosyl}-L-threonyl-[protein] + UDP + H(+)
Cross-references: MetaCyc RXN-18949; KEGG R07621
